Organism: Psychrobacter sp. (strain PRwf-1)

Sub-pathway: biotin from 7,8-diaminononanoate
Step 2 of 2: Biotin synthase, gene bioB (PsycPRwf_2187), UniProt A5WHI6, EC 2.8.1.6
  (4R,5S)-dethiobiotin + (sulfur carrier)-SH + 2 reduced [2Fe-2S]-[ferredoxin] + 2 S-adenosyl-L-methionine = (sulfur carrier)-H + biotin + 2 5'-deoxyadenosine + 2 L-methionine + 2 oxidized [2Fe-2S]-[ferredoxin] [RHEA:22060]
  Cofactors: [4Fe-4S] cluster, [2Fe-2S] cluster
  Function: Catalyzes the conversion of dethiobiotin (DTB) to biotin by the insertion of a sulfur atom into dethiobiotin via a radical-based mechanism.
  Evidence for the pathway: by sequence model

Pathway: biotin biosynthesis (cofactor biosynthesis) in Psychrobacter sp. (strain PRwf-1).
